GRK6: pathway-derived functional interactions
Reactome functional interaction network. Organism: Homo sapiens.

GRK6 acts on [activation] CXCL12.
GRK6 acts on [catalysis, same complex, shared input] ADRB2.
GRK6 acts on [catalysis] ADORA3, ADRA2B, ADRA2C, ADRB1, ADRB3, CHRM2, CHRM4, DRD2, DRD4, GRM2, GRM3, GRM4, GRM6, GRM7, GRM8, HRH2, HTR1A, HTR1B, HTR1D, HTR1E, HTR1F, HTR4, HTR5A, HTR6, HTR7, OPRD1, OPRK1, OPRL1, OPRM1, SSTR1, SSTR2, SSTR3, SSTR4, SSTR5.
GRK6 acts on and is acted on by [activation] CXCR4.
GRK6 is acted on by [activation] C5AR1, CCL18, CCL20, CCL21, CCL26, CCL27, CCR1, CCR10, CCR4, CCR6, CCR7, CCR8, CX3CL1, CXCR2, CXCR6.